Organism: Homo sapiens

Regulation collected from pathway and interaction resources:
1. ZNF202 (Zinc finger protein 202) represses transcription of [this gene product] [ARACNe-GTEx, SIGNOR, TRRUST, DoRothEA confidence A; PMID 22419172]
2. Binding partners, no direction known: RXYLT1 [HINT, HuRI, IntAct; PMID 33961781, 32296183]

Intercellular roles and location: intracellular, transmembrane

Target: POMGNT1
Identifier: Q8WZA1
Protein name: Protein O-linked-mannose beta-1,2-N-acetylglucosaminyltransferase 1